Biosynthesis of carotenoid in Enterobacteriaceae bacterium DC404

Organism: Enterobacteriaceae bacterium DC404 (NCBI taxon 338905)
Biosynthetic class: terpene
Locus: DQ090834.1
Annotation: completeness unknown, quality questionable.

Compounds
- carotenoid: C46H90O6, 738.6737 Da; SMILES C[C@H](CCCCC(C)CCC[C@@H](C)CCCC(C)CCC=C(C)C)CCC[C@H](C)CCC[C@H](C)CCCC(C)(C)O[C@@H]1[C@@H]([C@H]([C@@H]([C@H](O1)CO)O)O)O; database ids pubchem:446841

Genes, in cluster order
- crtE (AAZ73133.1; 301 aa, + strand): geranylgeranyl pyrophosphate synthase. predicted role: biosynthetic, additional
- idi (AAZ73134.1; 349 aa, + strand): isopentenyl pyrophosphate isomerase
- crtY (AAZ73135.1; 389 aa, + strand): lycopene cyclase. predicted role: biosynthetic; domains Lycopene_cycl
- crtI (AAZ73136.1; 492 aa, + strand): phytoene desaturase. predicted role: biosynthetic, additional
- crtB (AAZ73137.1; 308 aa, + strand): phytoene synthase. predicted role: biosynthetic; domains phytoene_synt
- crtZ (AAZ73138.1; 185 aa, - strand): beta-carotene hydroxylase

References: PMID 16332796